Organism: Homo sapiens

Regulation collected from pathway and interaction resources:
- FGF12 (Fibroblast growth factor 12) inhibits [this gene product] [DIP, SIGNOR; PMID 22705208, 20679355]
- FGF11 (Fibroblast growth factor 11) inhibits [this gene product] [SIGNOR; PMID 20679355]
- FGF13 (Fibroblast growth factor 13) inhibits [this gene product] [SIGNOR; PMID 20679355]
- FGF14 (Fibroblast growth factor 14) inhibits [this gene product] [SIGNOR; PMID 20679355]
- HDAC1+KDM1A+RCOR1 complex inhibits [this gene product] [SPIKE; PMID 19394292]
- KDM1A (Lysine-specific histone demethylase 1A) inhibits [this gene product] [SPIKE; PMID 15620353]
- NEDD4L (E3 ubiquitin-protein ligase NEDD4-like) inhibits [this gene product] [SIGNOR; PMID 23778145]
- Signalling regulators without a cited paper, each inhibits [this gene product]: GNB5, PRKACA [KEGG]
- EPAS1 (Endothelial PAS domain-containing protein 1) regulates transcription of [this gene product] [PAZAR; PMID 20061373]
- ESR1 (Estrogen receptor) represses transcription of [this gene product] [SIGNOR; PMID 22169964]
- ESR2 (Estrogen receptor beta) represses transcription of [this gene product] [SIGNOR; PMID 22169964]
- Small molecules without a cited paper, each acts on [this gene product]: 3385 [CancerDrugsDB]

Intercellular roles and location: cell surface, extracellular, intracellular, ion channel, peripheral, plasma membrane, receptor, transmembrane, transporter

Target: SCN1A
Identifier: P35498
Protein name: Sodium channel protein type 1 subunit alpha